iIS312_Amastigote: *Nitrogen metabolism
Organism: Trypanosoma cruzi Dm28c
1 reaction and 1 gene.

- H+ + Nicotinamide adenine dinucleotide - reduced + Nitrate => H2O + Nicotinamide adenine dinucleotide + Nitrite in the cytosol. Nitrate reductase (NADH) (EC 1.7.1.2, 1.7.1.1), encoded by TCDM_08466. Rhea 17913, 17916; KEGG R00794; MetaNetX MNXR101964. Closed in the default model.